Organism: Rattus norvegicus
Source: PhosphoSitePlus regulatory sites

Modified sites with a known effect (1):
- Y273 phosphorylation: QGGYQPDyGQPASGG | function: molecular association, regulation | protein binding: LYN (induced); Src (induced) | PMID 23103755

Protein: Syp (synaptophysin)
Protein type: Membrane protein, integral; Membrane protein, multi-pass; Vesicle
UniProt: P07825
